Organism: Homo sapiens

Complexes listed under this subunit:
HT_DM_Cluster437: CCNK, CDK13, [this subunit] [Compleat; PMID 22036573]
CyclinK/[this subunit]: CCNK x2, [this subunit] x2 [ComplexPortal, PDB, SIGNOR; PMID 14755292; PDB:8p81, PDB:4un0, PDB:4cxa, PDB:7nxk, PDB:5acb, PDB:6b3e, PDB:9jk1, PDB:6ckx]

Subunit: CDK12